Reaction: H+ + NADPH + O2 + trans-5-O-(4-Coumaroyl)-D-quinate <-> H2O + NADP+ + trans-5-O-caffeoyl-D-quinate (SABIO-RK)

Arabidopsis thaliana: Acting on paired donors with incorporation of molecular oxygen (EC 1.14), CYP98A3 (O22203). Source: CYP98A3 from Arabidopsis thaliana is a 3'-hydroxylase of phenolic esters, a missing link in the phenylpropanoid pathway (PMID 11429408).
  - O2 + H+ + trans-5-O-(4-Coumaroyl)-D-quinate + NADPH => trans-5-O-caffeoyl-D-quinate + H2O + NADP+; recombinant; pH 7.4, 28 °C; concentration(NADPH) 0.0006 M, concentration(trans-5-O-(4-Coumaroyl)-D-quinate) 4e-06 to 0.000145 M, concentration(unknown compound) 3e-09 M, kcat 6.65 ± 0.3167 s^-1, Km(trans-5-O-(4-Coumaroyl)-D-quinate) 1.8e-05 ± 2e-06 M, kcat/Km(trans-5-O-(4-Coumaroyl)-D-quinate) 3.667e+05 M^-1 s^-1